Kinetic measurements of one enzymatic reaction
Homo sapiens: 2-hydroxy-dATP diphosphatase (EC 3.6.1.56), NUDT1 (P36639). Source: The oxidized forms of dATP are substrates for the human MutT homologue, the hMTH1 protein (PMID 10373420).
  - forward direction; rate law Michaelis-Menten; recombinant; pH 8, 30 °C; Km(8-hydroxy-dATP) 1.39e-05 M, kcat/Km(8-hydroxy-dATP) 7.8e+05 M^-1 s^-1, concentration(unknown compound) 1e-09 M, concentration(8-hydroxy-dATP) 1e-06 to 2e-05 M, kcat 10.8 s^-1

Reaction: H2O + 8-hydroxy-dATP <-> Diphosphate + 8-hydroxy-dAMP (SABIO-RK)